# haemolysin expression modulating protein
KEGG ortholog K05839
Symbol: hha

[Functional classification]
- KEGG Orthology (KO) > Brite Hierarchies > Protein families: signaling and cellular processes > Prokaryotic defense system
- Prokaryotic defense system > Toxin-antitoxin system (TA system) > Type VII TA system > Hha-TomB

[Genes in model organisms]
- Escherichia coli K-12 MG1655: hha

[References]
- Barrios AF et al. Hha, YbaJ, and OmpA regulate Escherichia coli K12 biofilm formation and conjugation plasmids abolish motility. Biotechnol Bioeng 93:188-200 (2006) doi:10.1002/bit.20681
